Cysteine biosynthesis in Acetobacter tropicalis
Subsystem of Ankrah2021 - Genome scale metabolic model of Drosophila gut microbe Acetobacter tropicalis (BioModels MODEL2002040004), a genome-scale metabolic model of Acetobacter tropicalis. It holds 2 reactions and 3 genes.

1. Serine O-acetyltransferase, EC 2.3.1.30
   Acetyl-CoA + L-Serine <=> O-Acetyl-L-serine + CoA  (cytoplasm)
   Genes: AtDm6_1531

2. Cysteine synthase, EC 2.5.1.47, 2.5.1.65
   O-Acetyl-L-serine + Hydrogen sulfide => Acetate + L-Cysteine + H+  (cytoplasm)
   Genes: AtDm6_0548 or AtDm6_1410